MAP3K5: innate immunity interactions
Curated in InnateDB. Organism: Homo sapiens.

STAT5A physically associates with MAP3K5 gene (physical association; MAP3K5 DNA). chromatin immunoprecipitation array, CD4-positive, alpha-beta T cell, peripheral blood, PMID 24497979